Drug: Mephentermine sulfate
KEGG drug D01018
Also called: Wyamine sulfate (TN)

[Properties]
- Formula: (C11H17N)2. H2SO4
- Exact mass: 424.2396
- Mol weight: 424.60

[Efficacy]
- Antihypotensive, Vasoconstrictor

[Class]
- Cardiovascular agent
- DG01703  Cardiotonic
- DG01702  Phenethylamine cardiotonic

[Classification]
- Anatomical Therapeutic Chemical (ATC) classification > C CARDIOVASCULAR SYSTEM > C01 CARDIAC THERAPY > C01C CARDIAC STIMULANTS EXCL. CARDIAC GLYCOSIDES > C01CA Adrenergic and dopaminergic agents > C01CA11 Mephentermine
- Drug groups > Cardiovascular agent > DG01703  Cardiotonic > DG01702  Phenethylamine cardiotonic > DG00220  Mephentermine

[Comment]
- Phenethylamine derivative
- ATC code: C01CA11
- Chemical structure group: DG00220

[Cross-references]
- CAS: 1212-72-2
- PubChem: 7848081
- ChEBI: 6756
- LigandBox: D01018
- J-GLOBAL: J349.688K
